Pathway figure: Ties that bind: the integration of plastid signalling pathways in plant cell metabolism
Paper: Ties that bind: the integration of plastid signalling pathways in plant cell metabolism. Jacob O. Brunkard, et al. Essays Biochem. 2018 Apr 13;62(1):95-107. PMC6082656, F1

Caption: (A) Tetrapyrroles are synthesized in the plastid from glutamyl-tRNA precursors. At a key branch point, PP IX is converted either into haem by the Fe chelatases or into Mg PP IX by the Mg chelatase complex (composed of ChlH = GUN5, ChlI, ChlD, and GUN4), which is then dedicated to chlorophyll biosynthesis. FC2-synthesized haem remains in the chloroplast, where it associates with pETC proteins. FC1 synthesizes haem for the rest of the cell. Nuclear genes that encode photosynthesis-associated proteins (PhANGs) are positively regulated by FC1-generated haem and/or negatively regulated by Mg PP IX accumulation. (B) GUN1 integrates diverse signals to control nuclear gene expression. Severe disruption of chloroplast function, such as inhibition of plastid translation or oxidative stress caused by inhibition of carotenoid biosynthesis, triggers a retrograde signalling pathway from the chloroplast to the nucleus that requires GUN1. GUN1 promotes the activity of ABI4, a transcription factor that repress PhANG expression, and represses transcription of GLK1/2, transcription factors that promote photomorphogenesis by antagonizing PIF transcription factors.
